Antagonism,LH receptor leads to Reduction, Progesterone synthesis
Key event relationship 1986, AOP-Wiki
Upstream event: Antagonism,LH receptor
Downstream event: Reduction, Progesterone synthesis

Part of:
- Luteinizing hormone receptor antagonism leading to reproductive dysfunction (AOP 309)